nitrate(in) + nitrite(out) = nitrate(out) + nitrite(in)
Rhea reaction RHEA:28743

Left side:
- nitrate (inside): CHEBI:17632; formula NO3, charge -1; SMILES O=[N+]([O-])[O-]
- nitrite (outside): CHEBI:16301; formula NO2, charge -1; SMILES O=N[O-]
Right side:
- nitrate (outside): CHEBI:17632; formula NO3, charge -1; SMILES O=[N+]([O-])[O-]
- nitrite (inside): CHEBI:16301; formula NO2, charge -1; SMILES O=N[O-]
Reaction SMILES (left to right): O=[N+]([O-])[O-].O=N[O-]>>O=[N+]([O-])[O-].O=N[O-]
Status: approved, transport across a membrane, chemically balanced.
Cross-references: EcoCyc TRANS-RXN0-239; MetaCyc TRANS-RXN0-239

Enzymes curated in Swiss-Prot (3 proteins, 2 organisms):
- Escherichia coli (strain K12): narK, Nitrate/nitrite antiporter NarK (P10903; experimental; PMID:15667293, PMID:23665960, PMID:25959928, PMID:2668029)
- Thermus thermophilus: narK2, Probable nitrate/nitrite antiporter NarK2 (Q9RA45; physiological direction right-to-left; curator inference; PMID:10735860); narK1, Probable nitrate/nitrite antiporter NarK1 (Q9RA46; physiological direction right-to-left; curator inference; PMID:10735860)

Literature: PMID:33836147, PMID:18691156
